EC 1.6.5.2: NAD(P)H dehydrogenase (quinone) (BRENDA) (part 10 of 10)

Protein in Octopus vulgaris: studied in [Di Prisco 1967]
Substrates and products in Octopus vulgaris: benzoquinone + 2 NAD(P)H + H+ -> benzohydroquinone + 2 NAD(P)+ (no reaction with p-benzoquinone) [Di Prisco 1967]; ferricyanide + NADH + H+ <=> ferrocyanide + NAD+ [Di Prisco 1967]; K3[Fe(CN)6] + NAD(P)H -> K4[Fe(CN)6] + NAD(P)+ (no activity with O2, vitamin K3, ubiquinone-30 and 2-p-iodophenyl-3-p-nitrophenyl-5-phenyltetrazolium chloride) [Di Prisco 1967]; K3[Fe(CN)6] + NAD(P)H -> K4[Fe(CN)6] + NAD(P)+ (no activity with lipoic acid, cytochrome c and vitamin K1) [Di Prisco 1967]; NAD(P)H + H+ + oxidized 2,6-dichlorophenolindophenol -> NAD(P)+ + reduced 2,6-dichlorophenolindophenol (low activity) [Di Prisco 1967]
Cofactors in Octopus vulgaris: FMN (contains FNN as prosthetic group) [Di Prisco 1967]
Activators (+) in Octopus vulgaris: 2-mercaptoethanol (stimulates) [Di Prisco 1967]; cysteine (stimulates) [Di Prisco 1967]; GSH (maximal stimulation with 0.5 mM, approx. 3fold activity) [Di Prisco 1967]
Inhibitors (-) in Octopus vulgaris: 3,3'-methylene-bis(4-hydroxycoumarin) (only in the presence of glutathione) [Di Prisco 1967]
Ki in Octopus vulgaris: 0.058 mM for dicoumarol (cofactor NADH) [Di Prisco 1967]; 0.062 mM for dicoumarol (cofactor NADPH) [Di Prisco 1967]
KM in Octopus vulgaris: 0.034 mM for NADH [Di Prisco 1967]; 0.22 mM for NADPH [Di Prisco 1967]
Specific activity in Octopus vulgaris: 2.8 µmol/min/mg [Di Prisco 1967]
Source tissue in Octopus vulgaris: hepatopancreas [Di Prisco 1967]

Protein in Helicobacter hepaticus: strain ATCC51449 [Hong 2008]
Substrates and products in Helicobacter hepaticus: 1,4-naphthoquinone + NAD(P)H -> 1,4-naphthohydroquinone + NAD(P)+ [Hong 2008]; 2 ferricyanide + NAD(P)H -> 2 ferrocyanide + NAD(P)+ + H+ [Hong 2008]; coenzyme Q0 + NAD(P)H -> reduced coenzyme Q0 + NADP+ [Hong 2008]; coenzyme Q1 + NAD(P)H -> reduced coenzyme Q1 + NADP+ [Hong 2008]; menadione + NAD(P)H -> reduced menadione + NADP+ [Hong 2008]; NAD(P)H + H+ + quinone -> NAD(P)+ + hydroquinone [Hong 2008]; oxidized dichlorophenol-indophenol + NAD(P)H -> reduced dichlorophenol-indophenol + NADP+ [Hong 2008]
Cofactors in Helicobacter hepaticus: NADH [Hong 2008]; NADPH [Hong 2008]
Specific activity in Helicobacter hepaticus: quinone or quinone-like compounds reduction assay with a specific activity ranging from 0.92-4.6 U/mg of protein [Hong 2008]; 4 µmol/min/mg (menadione-cytochrome c reduction assay) [Hong 2008]
Variants in Helicobacter hepaticus: mdaB mutant can be grown in microaerophilic conditions. The mutant is more sensitive to oxidative stress reagents such as H2O2, cumene hydroperoxide, t-butyl hydroperoxide, and paraquat. Protein (migration mass of about 26 kDa) is significantly upexpressed in the mutant compared to the wild-type [Hong 2008]
Subunits in Helicobacter hepaticus: x * 21-22000, SDS-PAGE [Hong 2008]
Cloning in Helicobacter hepaticus: into pET21a, His-tagged version overexpressed in Escherichia coli BL21 Origami competent cells [Hong 2008]
Names used in Helicobacter hepaticus: MdaB [Hong 2008]; NADPH quinone reductase [Hong 2008]

Protein in Ovis aries: studied in [Nemeikaite-Ceniene 2005, Nivinskas 2007]
Substrates and products in Ovis aries: NAD(P)H + H+ + 2,5-diaziridinyl-3-hydroxymethyl-6-methyl-1,4-benzoquinone -> NAD(P)+ + reduced 2,5-diaziridinyl-3-hydroxymethyl-6-methyl-1,4-benzoquinone (i.e. RH1, induction of apoptosis via enzyme-linked formation of alkylating species) [Nemeikaite-Ceniene 2005]; NAD(P)H + H+ + 2,5-dimethyl-3,6-diaziridinyl-1,4-benzoquinone -> NAD(P)+ + reduced 2,5-dimethyl-3,6-diaziridinyl-1,4-benzoquinone (i.e. MeDZQ, induction of apoptosis via enzyme-linked formation of alkylating species) [Nemeikaite-Ceniene 2005]; chromate(VI) + H2O -> chromate(III) + H2O2 [Nivinskas 2007]
Inhibitors (-) in Ovis aries: dicumarol (inhibits the reduction of chromate by the digiton-permeabilized FLK cells in the presence of NADPH regeneration system. Protects against cytotoxicity by inhibiting NQO1) [Nivinskas 2007]
Source tissue in Ovis aries: FLK cell (bovine leukemia virus-transformed lamb kidney fibroblast cell line) [Nemeikaite-Ceniene 2005]; FLK cell [Nivinskas 2007]
Application in Ovis aries: medicine (antitumour quinones 2,5-diaziridinyl-3-hydroxymethyl-6-methyl-1,4-benzoquinone and 2,5-dimethyl-3,6-diaziridinyl-1,4-benzoquinone, i.e. RH1 and MeDZQ resp., induce apoptosis via enzyme-linked formation of alkylating species rather than via enzyme-linked redox cycling) [Nemeikaite-Ceniene 2005]; oxidative stress-type cytotoxicity of chromate in FLK cells may be partly attributed to its reduction by NQO1, but not by glutathione reductase [Nivinskas 2007]
Names used in Ovis aries: DT-diaphorase [Nivinskas 2007]; EC 1.6.99.2 (formerly) [Nivinskas 2007]; NAD(P)H:quinone oxidoreductase [Nivinskas 2007]; NQO1 [Nivinskas 2007]

Protein in Triticum monococcum: Q5EI63 [Greenshields 2005]
Natural substrates and products in Triticum monococcum: TmQR2 could play a role in protecting the infected epidermis [Greenshields 2005]
Substrates and products in Triticum monococcum: menadione + NADH + H+ -> ? + NAD+ [Greenshields 2005]; menadione + NADPH + H+ -> ? + NADP+ [Greenshields 2005]
Cofactors in Triticum monococcum: NADH (can use either NADH or NADPH as an electron donor) [Greenshields 2005]; NADPH (can use either NADH or NADPH as an electron donor) [Greenshields 2005]
Inhibitors (-) in Triticum monococcum: dicoumarol [Greenshields 2005]
KM in Triticum monococcum: 0.00336 mM for menadione (pH 7.5, 25°C) [Greenshields 2005]
Source tissue in Triticum monococcum: epidermis (the gene for QR2 is isolated from an expressed sequence tag collection derived from the epidermis of a diploid Triticum monococcum L. 24 h after inoculation with the powdery mildew fungus Blumeria graminis EO Speer f. sp. tritici Em. Marchal. TmQR1 is repressed while TmQR2 is induced in the epidermis during powdery mildew infection. TmQR2 can play a role in protecting the infected epidermis) [Greenshields 2005]
pH optimum in Triticum monococcum: 7.5 (assay at) [Greenshields 2005]
Temperature optimum in Triticum monococcum: 25 °C (assay at) [Greenshields 2005]
Cloning in Triticum monococcum: expression in Escherichia coli [Greenshields 2005]
Names used in Triticum monococcum: TmQR2 [Greenshields 2005]

Protein in Triphysaria versicolor: studied in [Wrobel 2002]
Substrates and products in Triphysaria versicolor: 2,6-dimethoxybenzoquinone + NAD(P)H -> 2,6-dimethoxyhydrobenzoquinone + NAD(P)+ [Wrobel 2002]; 2-methyl-1,4-naphthoquinone + NAD(P)H -> 2-methyl-1,4-naphthoquinol + NAD(P)+ [Wrobel 2002]; juglone + NAD(P)H -> dihydrojuglone + NAD(P)+ [Wrobel 2002]
Inhibitors (-) in Triphysaria versicolor: 3,3'-methylene-bis(4-hydroxycoumarin) (competitive vs. NADH) [Wrobel 2002]
Ki in Triphysaria versicolor: 0.0106 mM for dicoumarol [Wrobel 2002]
Source tissue in Triphysaria versicolor: root [Wrobel 2002]
Subunits in Triphysaria versicolor: x * 25000, recombinant enzyme, SDS-PAGE [Wrobel 2002]
Molecular weight in Triphysaria versicolor: 25000 Da (x * 25000, recombinant enzyme, SDS-PAGE) [Wrobel 2002]
pH range in Triphysaria versicolor: 5.5-9 (reduction of 2,6-dimethoxybenzoquinone) [Wrobel 2002]
Cloning in Triphysaria versicolor: heterologous expression in Pichia pastoris [Wrobel 2002]
Purification in Triphysaria versicolor: recombinant enzyme [Wrobel 2002]

Protein in Sus scrofa: studied in [Märki 1960, Bello 2003]
Natural substrates and products in Sus scrofa: regeneration of alpha-tocopherol may be one of the physiologic functions of this enzyme [Bello 2003]
Substrates and products in Sus scrofa: NADH + decylubiquinone -> NAD+ + decylubiquinol [Bello 2003]; NADH + H+ + coenzyme Q0 -> NAD+ + reduced coenzyme Q0 [Bello 2003]; NADH + H+ + coenzyme Q1 -> NAD+ + reduced coenzyme Q1 [Bello 2003]
Cofactors in Sus scrofa: NADH [Bello 2003]
Localisation in Sus scrofa: cytosol [Bello 2003]
Source tissue in Sus scrofa: kidney [Märki 1960]; liver [Märki 1960, Bello 2003]
Names used in Sus scrofa: NAD(P)H:quinone oxidoreductase 1 [Bello 2003]; NQO1 [Bello 2003]

Protein in Halobacterium salinarum: studied in [Lanyi 1972]
Substrates and products in Halobacterium salinarum: menadione + NADH + H+ <=> menadiol + NAD+ [Lanyi 1972]
Inhibitors (-) in Halobacterium salinarum: 2-Heptyl-4-hydroxyquinoline-N-oxide [Lanyi 1972]; phenylmercuric acetate [Lanyi 1972]
Ki in Halobacterium salinarum: 0.0001-0.001 mM for 2-Heptyl-4-hydroxyquinoline-N-oxide (depending on enzyme solubilization) [Lanyi 1972]; 0.001-0.002 mM for phenylmercuric acetate (depending on enzyme solubilization) [Lanyi 1972]
KM in Halobacterium salinarum: 0.02-0.05 mM for NADH [Lanyi 1972]; 0.04-0.05 mM for menadione (in untreated vesicles, in low salt disrupted membranes and in French-press treated preparations) [Lanyi 1972]; 0.125 mM for menadione (in low-salt and detergent-solubilized fractions) [Lanyi 1972]
Localisation in Halobacterium salinarum: vesicular fraction (interior surface) [Lanyi 1972]
Molecular weight in Halobacterium salinarum: 36000 Da (gel filtration) [Lanyi 1972]

Protein in Gammarus pulex: studied in [Kutlu 2003]
Substrates and products in Gammarus pulex: NADH + H+ + dichlorophenolindophenol -> NAD+ + reduced dichlorophenolindophenol [Kutlu 2003]
Cofactors in Gammarus pulex: NADH [Kutlu 2003]
KM in Gammarus pulex: 125 mM for NADH [Kutlu 2003]
Localisation in Gammarus pulex: cytosol [Kutlu 2003]
Subunits in Gammarus pulex: x * 60000, SDS-PAGE [Kutlu 2003]
Molecular weight in Gammarus pulex: 60000 Da (x * 60000, SDS-PAGE) [Kutlu 2003]
pH optimum in Gammarus pulex: 7-8.8 [Kutlu 2003]
Names used in Gammarus pulex: DT-diaphorase [Kutlu 2003]; DTD [Kutlu 2003]; NAD(P)H: (quinone acceptor) oxidoreductase [Kutlu 2003]

Protein in Arabidopsis thaliana: ecotypes Col-0 and Col-gl1 wild-type, mutant line Salk_085656 [Wang 2007]; NQR (Q9LK88) [Biniek 2017]
Function in Arabidopsis thaliana: physiological function (double knockout plants of both NQR and b-type cytochrome AIR12 generate more O2- radicals and germinate faster than the single mutant affected in AIR12. NQR and AIR12 may interact via the quinone, allowing an electron transfer from cytosolic NAD(P)H to apoplastic monodehydroascorbate) [Biniek 2017]
Localisation in Arabidopsis thaliana: chloroplast stroma [Wang 2007]
Source tissue in Arabidopsis thaliana: leaf [Wang 2007]
Variants in Arabidopsis thaliana: T-DNA insertion mutant pifi (for postillumination chlorophyll fluorescence increase), which possesses an intact NDH complex, but lacks the NDH-dependent chlorophyll fluorescence increase after turning off actinic light. Pifi mutant exhibits a lower capacity for nonphotochemical quenching, but similar CO2 assimilation rates, photosystem II quantum efficiencies, and reduction levels of the primary electron acceptor of PSII (1 2 qL) as compared with the wild-type. Pifi mutant grows normally under optimal conditions, but exhibits greater sensitivity to photoinhibition and long-term mild heat stress than wild-type plants [Wang 2007]
Cloning in Arabidopsis thaliana: full-length cDNA of PIFI without a stop codon inserted into the pRZ238 vector, encoding a carboxy-terminal fusion of PIFI onto GFP under control of a cauliflower mosaic virus 35S promoter [Wang 2007]
Application in Arabidopsis thaliana: PIFI is a novel component essential for NDH-mediated nonphotochemical reduction of the plastoquinone pool in chlororespiratory electron transport [Wang 2007]
Names used in Arabidopsis thaliana: NAD(P)H dehydrogenase complex [Wang 2007]; Ndh complex [Wang 2007]; NQR [Biniek 2017]

Protein in Microcystis aeruginosa: studied in [Cloete 1986]
Reaction and mechanism in Microcystis aeruginosa: NAD(P)H + H+ + a quinone = NAD(P)+ + a hydroquinone (ordered bi-bi mechanism) [Cloete 1986]
Inhibitors (-) in Microcystis aeruginosa: 1,4-Naphthohydroquinone (competitive vs. 1,4-naphthohydroquinone, noncompetitive vs. NADPH) [Cloete 1986]; NADP+ (noncompetitive vs. NADPH) [Cloete 1986]
Ki in Microcystis aeruginosa: 0.0075 mM for 1,4-Naphthohydroquinone (vs. 1,4-naphthoquinone, value derived from from intercept) [Cloete 1986]; 0.008 mM for 1,4-Naphthohydroquinone (vs. NADPH, value derived from from slope) [Cloete 1986]; 0.039 mM for NADP+ (vs. NADPH, value derived from from intercept) [Cloete 1986]; 0.058 mM for NADP+ (vs. NADPH, value derived from from slope) [Cloete 1986]; 0.077 mM for NADP+ (vs. 1,4-naphthoquinone, value derived from from slope) [Cloete 1986]; 0.14 mM for NADP+ (vs. 1,4-naphthoquinone, value derived from intercept) [Cloete 1986]

Protein in Mesocricetus auratus: studied in [Bianchet 2008]
Localisation in Mesocricetus auratus: cytosol [Bianchet 2008]
Application in Mesocricetus auratus: medicine (plays a protective role against the induction of renal tumors by diethylstilbestrol) [Bianchet 2008]
Names used in Mesocricetus auratus: DT-diaphorase [Bianchet 2008]; EC 1.6.99.2 (formerly) [Bianchet 2008]; NAD(P)H:quinone acceptor oxidoreductase [Bianchet 2008]; NQO1 [Bianchet 2008]; QR1 [Bianchet 2008]; quinone reductase type 1 [Bianchet 2008]; Vitamin K reductase [Bianchet 2008]

Protein in Corynebacterium glutamicum: studied in [Matsushita 2001]
Substrates and products in Corynebacterium glutamicum: ubiquinone-1 + NADPH + H+ -> ubiquinol-1 + NADP+ (the protein shows NADH-ubiquinone-1 oxidoreductase activity (EC 1.6.5.3), NADPH oxidase (EC 1.6.3.1) and NADPH-ubiquinone-1 oxidoreductase (EC 1.6.5.2) activities) [Matsushita 2001]
Cofactors in Corynebacterium glutamicum: NADPH [Matsushita 2001]
Localisation in Corynebacterium glutamicum: membrane [Matsushita 2001]
Subunits in Corynebacterium glutamicum: x * 55000, SDS-PAGE [Matsushita 2001]
Molecular weight in Corynebacterium glutamicum: 55000 Da (x * 55000, SDS-PAGE) [Matsushita 2001]
pH optimum in Corynebacterium glutamicum: 4.5 [Matsushita 2001]
pH range in Corynebacterium glutamicum: 3.7-4.8 (pH 3.7: about 45% of maximal activity, pH 4.8: about 55% of maximal activity) [Matsushita 2001]
Temperature optimum in Corynebacterium glutamicum: 25 °C (assay at) [Matsushita 2001]

Protein in Sporotrichum pulverulentum: studied in [Buswell 1988]
Substrates and products in Sporotrichum pulverulentum: 2-methoxyquinone + NAD(P)H -> 2-methoxyhydroquinone + NAD(P)+ [Buswell 1988]; methoxyquinone + NAD(P)H -> methoxyhydroquinone + NAD(P)+ [Buswell 1988]; toluquinone + NAD(P)H -> toluhydroquinone + NAD(P)+ [Buswell 1988]
Cofactors in Sporotrichum pulverulentum: NADH [Buswell 1988]; NADPH [Buswell 1988]
Localisation in Sporotrichum pulverulentum: intracellular [Buswell 1988]
Source tissue in Sporotrichum pulverulentum: mycelium [Buswell 1988]

Protein in Desulfovibrio vulgaris: DVU_2399 (Q729F2), DVU_2400 (Q729F1), DVU_2401 (Q729F0) (Q729F2 i.e. subunit FlxA, Q729F1 i.e. subunit FlxB, Q729F0 i.e. subunits FlxCD) [Ramos 2015]
Cofactors in Desulfovibrio vulgaris: FAD (flavoprotein subunit FlxA is involved in oxidation/reduction of NAD(P)H/NAD(P)+) [Ramos 2015]
Function in Desulfovibrio vulgaris: physiological function (a gene disruption strain is unable to grow with ethanol-sulfate. The FlxABCD-HdrABC (heterodisulfide reductase) proteins are essential for NADH oxidation during growth on ethanol, while in fermentation they operate in reverse, reducing NAD+ for ethanol production) [Ramos 2015]
Expression in Desulfovibrio vulgaris: up-regulated (expression increases during growth in ethanol-sulfate, and to a less extent during pyruvate fermentation) [Ramos 2015]
Names used in Desulfovibrio vulgaris: DVU_2399 (locus name, subunit FlxA) [Ramos 2015]; DVU_2400 (locus name, subunit FlxB) [Ramos 2015]; DVU_2401 (locus name, subunit FlxCD) [Ramos 2015]; FlxABCD [Ramos 2015]

Protein in Hevea brasiliensis Mull.-Arg.: Müll.-Arg. [Chareonthiphakorn 2002]
Substrates and products in Hevea brasiliensis Mull.-Arg.: 2-methyl-1,4-naphthoquinone + NADH -> 2-methyl-1,4-naphthoquinol + NAD+ [Chareonthiphakorn 2002]; 2-methyl-1,4-naphthoquinone + NADPH -> 2-methyl-1,4-naphthoquinol + NADp+ [Chareonthiphakorn 2002]; duroquinone + NADH -> ? + NAD+ [Chareonthiphakorn 2002]; duroquinone + NADPH -> ? + NADP+ [Chareonthiphakorn 2002]; juglone + NADH -> dihydrojuglone + NAD+ [Chareonthiphakorn 2002]

Protein in Pseudomonas putida KT 2240: gene chrR [Gonzalez 2005]
Natural substrates and products in Pseudomonas putida KT 2240: ChrR minimizes intracellular H2O2 stress [Gonzalez 2005]
Substrates and products in Pseudomonas putida KT 2240: benzoquinone + NADH -> ? [Gonzalez 2005]; chromate(IV) + H2O -> chromate(III) + H2O2 [Gonzalez 2005]; menadione + NADH -> ? [Gonzalez 2005]; ChrR reduces quinones by simultaneous two-electron transfer, avoiding formation of highly reactive semiquinone intermediates and producing quinols that promote tolerance of H2O2 [Gonzalez 2005]

Protein in Helicobacter hepaticus ATCC 51449: strain ATCC51449 [Hong 2008]
Substrates and products in Helicobacter hepaticus ATCC 51449: 1,4-naphthoquinone + NAD(P)H -> 1,4-naphthohydroquinone + NAD(P)+ [Hong 2008]; 2 ferricyanide + NAD(P)H -> 2 ferrocyanide + NAD(P)+ + H+ [Hong 2008]; coenzyme Q0 + NAD(P)H -> reduced coenzyme Q0 + NADP+ [Hong 2008]; coenzyme Q1 + NAD(P)H -> reduced coenzyme Q1 + NADP+ [Hong 2008]; oxidized dichlorophenol-indophenol + NAD(P)H -> reduced dichlorophenol-indophenol + NADP+ [Hong 2008]

Protein in Paracoccus denitrificans Pd 1222: Pden_4071 (A1B9E3) [Sedlacek 2014]
Natural substrates and products in Paracoccus denitrificans Pd 1222: the flavoprotein ferric reductase B, FerB, from Paracoccus denitrificans is one of two major enzymes able to reduce Fe(III)-ligand complexes when NADH is the electron donor. The protein is also active as a chromate reductase and, to a substantially greater extent, as a quinone reductase [Sedlacek 2014]; NADH + H+ + a quinone <=> NAD+ + a hydroquinone (hydride transfer occurs from the 4-pro-S position of NADH to the solvent-accessible si side of the flavin ring) [Sedlacek 2014]
Substrates and products in Paracoccus denitrificans Pd 1222: low activity with riboflavin instead of FMN [Sedlacek 2014]; NADH + H+ + 2,3-dimethoxy-5-methyl-1,4-benzoquinone <=> NAD+ + 2,3-dimethoxy-5-methyl-1,4-benzoquinol (i.e. ubiquinone-10, UQ-10, a quinone electron acceptor) [Sedlacek 2014]; NADH + H+ + a quinone <=> NAD+ + a hydroquinone (hydride transfer occurs from the 4-pro-S position of NADH to the solvent-accessible si side of the flavin ring. The first, reductive half-reaction of flavin cofactor is rate-limiting) [Sedlacek 2014]

Protein in Oryctolagus cuniculus: studied in [Märki 1960]
Source tissue in Oryctolagus cuniculus: heart [Märki 1960]; kidney [Märki 1960]; liver [Märki 1960]; lung [Märki 1960]

Protein in Cavia porcellus: NQO1 (Q8CHK7) [Bafana 2008]
Cofactors in Cavia porcellus: FAD [Bafana 2008]; NADH [Bafana 2008]; NADPH [Bafana 2008]
Names used in Cavia porcellus: azoreductase [Bafana 2008]

Protein in Gallus gallus: studied in [Märki 1960]
Source tissue in Gallus gallus: kidney [Märki 1960]; liver [Märki 1960]

Protein in Priestia megaterium: studied in [Hess 1960]
Names used in Priestia megaterium: DPND [Hess 1960]; DPNH-diaphorase [Hess 1960]

Protein in Tinca vulgaris / Xenopus laevis: studied in [Märki 1960]
Source tissue in Tinca vulgaris / Xenopus laevis: liver [Märki 1960]

Protein in Mus musculus CD-1: studied in [Moffit 2007]

Protein in Mus musculus C3H: C3H mice [Song 2008]

Protein in Desulfovibrio vulgaris Hildenborough: DVU_2399 (Q729F2), DVU_2400 (Q729F1), DVU_2401 (Q729F0) (Q729F2 i.e. subunit FlxA, Q729F1 i.e. subunit FlxB, Q729F0 i.e. subunits FlxCD) [Ramos 2015]

References:
[Matsushita 2001] Matsushita, K.; Otofuji, A.; Iwahashi, M.; Toyama, H.; Adachi, O. NADH dehydrogenase of Corynebacterium glutamicum. Purification of an NADH dehydrogenase II homolog able to oxidize NADPH (2001), FEMS Microbiol. Lett., 204, 271-276.
[Di Prisco 1967] Di Prisco, G.; Casola, L.; Giuditta, A. Purification and properties of a soluble reduced nicotinamide-adenine dinucleotide (phosphate) dehydrogenase from the hepatopancreas of Octopus vulgaris (1967), Biochem. J., 105, 455-460.
[Märki 1960] Märki, F.; Martius, C. Vitamin K-Reduktase, Darstellung und eigenschaften (1960), Biochem. Z., 333, 111-135.
[Cloete 1986] Cloete, F.; Viljoen, C.C.; Scott, W.E.; Oosthuizen, M.M.J. A steady-state kinetic investigation of the mechanism of action of NAD(P)H dehydrogenase of the cyanobacterium, Microcystis aeruginosa (1986), Biochim. Biophys. Acta, 870, 279-291.
[Buswell 1988] Buswell, J.A.; Eriksson, K.E. NAD(P)H dehydrogenase (quinone) from Sporotrichum pulverulentum (1988), Methods Enzymol., 161, 271-274.
[Lanyi 1972] Lanyi, J.K. Studies of the electron transport chain of extremely halophilic bacteria. VII. Solubilization properties of menadione reductase (1972), J. Biol. Chem., 247, 3001-3007.
[Wrobel 2002] Wrobel, R.L.; Matvienko, M.; Yoder, J.I. Heterologous expression and biochemical characterization of an NAD(P)H:quinone oxidoreductase from the hemiparasitic plant Triphysaria versicolor (2002), Plant Physiol. Biochem., 40, 265-272.
[Kutlu 2003] Kutlu, M.; Suemer, S.; Oezata, A. DT-diaphorase [NAD(P)H: (quinone acceptor) oxidoreductase] in Gammarus pulex: Kinetics and some biochemical properties (2003), Bull. Environ. Contam. Toxicol., 71, 520-526.
[Chareonthiphakorn 2002] Chareonthiphakorn, N.; Wititsuwannakul, D.; Golan-Goldhirsh, A.; Wititsuwannakul, R. Purification and characterization of NAD(P)H quinone reductase from the latex of Hevea brasiliensis Müll.-Arg. (Euphorbiaceae) (2002), Phytochemistry, 61, 123-128.
[Bello 2003] Bello, R.I.; Kagan, V.E.; Tyurin, V.; Navarro, F.; Alcain, F.J.; Villalba, J.M. Regeneration of lipophilic antioxidants by NAD(P)H:quinone oxidoreductase 1 (2003), Protoplasma, 221, 129-135.
[Nemeikaite-Ceniene 2005] Nemeikaite-Ceniene, A.; Dringeliene, A.; Sarlauskas, J.; Cenas, N. Role of NAD(P)H:quinone oxidoreductase (NQO1) in apoptosis induction by aziridinylbenzoquinones RH1 and MeDZQ (2005), Acta Biochim. Pol., 52, 937-941.
[Greenshields 2005] Greenshields, D.L.; Liu, G.; Selvaraj, G.; Wei, Y. Differential regulation of wheat quinone reductases in response to powdery mildew infection (2005), Planta, 222, 867-875.
[Moffit 2007] Moffit, J.S.; Aleksunes, L.M.; Kardas, M.J.; Slitt, A.L.; Klaassen, C.D.; Manautou, J.E. Role of NAD(P)H:quinone oxidoreductase 1 in clofibrate-mediated hepatoprotection from acetaminophen (2007), Toxicology, 230, 197-206.
[Gonzalez 2005] Gonzalez, C.F.; Ackerley, D.F.; Lynch, S.V.; Matin, A. ChrR, a soluble quinone reductase of Pseudomonas putida that defends against H2O2. (2005), J. Biol. Chem., 280, 22590-22595.
[Hess 1960] Hess, R.; Dietrich, F.M. Cytochemical localization of dehydrogenase and diaphorase activity in Bacillus megaterium (1960), J. Biophys. Biochem. Cytol., 8, 546-550.
[Hong 2008] Hong, Y.; Wang, G.; Maier, R.J. The NADPH quinone reductase MdaB confers oxidative stress resistance to Helicobacter hepaticus (2008), Microb. Pathog., 44, 169-174.
[Song 2008] Song, C.W.; Chae, J.J.; Choi, E.K.; Hwang, T.S.; Kim, C.; Lim, B.U.; Park, H.J. Anti-cancer effect of bio-reductive drug beta-lapachon is enhanced by activating NQO1 with heat shock (2008), Int. J. Hyperthermia, 24, 161-169.
[Wang 2007] Wang, D.; Portis, A.R. A novel nucleus-encoded chloroplast protein, PIFI, is involved in NAD(P)H dehydrogenase complex-mediated chlororespiratory electron transport in Arabidopsis (2007), Plant Physiol., 144, 1742-1752.
[Bianchet 2008] Bianchet, M.A.; Erdemli, S.B.; Amzel, L.M. Structure, function, and mechanism of cytosolic quinone reductases (2008), Vitam. Horm., 78, 63-84.
[Nivinskas 2007] Nivinskas, H.; Nemeikaite-Ceniene, A.; Maroziene, A.; Normantiene, T.; Cenas, N. Prooxidant cytotoxicity of chromate in mammalian cells: the opposite roles of DT-diaphorase and glutathione reductase (2007), Z. Naturforsch. C, 61, 889-895.
[Bafana 2008] Bafana, A.; Chakrabarti, T. Lateral gene transfer in phylogeny of azoreductase enzyme (2008), Comput. Biol. Chem., 32, 191-197.
[Ramos 2015] Ramos, A.R.; Grein, F.; Oliveira, G.P.; Venceslau, S.S.; Keller, K.L.; Wall, J.D.; Pereira, I.A. The FlxABCD-HdrABC proteins correspond to a novel NADH dehydrogenase/heterodisulfide reductase widespread in anaerobic bacteria and involved in ethanol metabolism in Desulfovibrio vulgaris Hildenborough (2015), Environ. Microbiol., 17, 2288-2305 .
[Sedlacek 2014] Sedlacek, V.; Klumpler, T.; Marek, J.; Kucera, I. The structural and functional basis of catalysis mediated by NAD(P)H acceptor oxidoreductase (FerB) of Paracoccus denitrificans (2014), PLoS ONE, 9, e96262 .
[Biniek 2017] Biniek, C.; Heyno, E.; Kruk, J.; Sparla, F.; Trost, P.; Krieger-Liszkay, A. Role of the NAD(P)H quinone oxidoreductase NQR and the cytochrome b AIR12 in controlling superoxide generation at the plasma membrane (2017), Planta, 245, 807-817 .